NADPH:hydrogen-peroxide oxidoreductase
KEGG reaction R00113

Equation:
Hydrogen peroxide + NADPH + H+ <=> NADP+ + 2 H2O

Compounds:
- H2O (C00001, H2O)
- NADPH (C00005, C21H30N7O17P3)
- NADP+ (C00006, C21H29N7O17P3)
- Hydrogen peroxide (C00027, H2O2)
- H+ (C00080, H)

Substrate-product pairs:
- NADPH / NADP+ (RC00001)

Enzymes:
- NADPH peroxidase (EC 1.11.1.2)

Cross-references:
- RHEA: 15176
